heterotrimeric G-protein GTPase
Rhea reaction RHEA:19669 (part 9 of 11)

Enzyme classification: EC 3.6.5.1, heterotrimeric G-protein GTPase; EC 3.6.5.n1, elongation factor 4; EC 3.6.5.2, small monomeric GTPase; EC 3.6.5.3, protein-synthesizing GTPase; EC 3.6.5.4, signal-recognition-particle GTPase; EC 3.6.5.5, dynamin GTPase; EC 3.6.5.6, tubulin GTPase
Equation: GTP + H2O = GDP + phosphate + H(+)
Participants:
- GTP [GTP(4−)]: CHEBI:37565; formula C10H12N5O14P3, charge -4; SMILES Nc1nc2c(ncn2[C@@H]2O[C@H](COP(=O)([O-])OP(=O)([O-])OP(=O)([O-])[O-])[C@@H](O)[C@H]2O)c(=O)[nH]1
- H2O [water]: CHEBI:15377; formula H2O, charge 0; SMILES O
- GDP [GDP(3−)]: CHEBI:58189; formula C10H12N5O11P2, charge -3; SMILES Nc1nc2c(ncn2[C@@H]2O[C@H](COP(=O)([O-])OP(=O)([O-])[O-])[C@@H](O)[C@H]2O)c(=O)[nH]1
- phosphate [hydrogenphosphate]: CHEBI:43474; formula HO4P, charge -2; SMILES O=P([O-])([O-])O
- H(+) [hydron]: CHEBI:15378; formula H, charge 1; SMILES [H+]
Reaction SMILES (left to right): NC1=NC2=C(N=CN2[C@@H]2O[C@H](COP(=O)([O-])OP(=O)([O-])OP(=O)([O-])[O-])[C@@H](O)[C@H]2O)C(=O)N1.[H]O[H]>>NC1=NC2=C(N=CN2[C@@H]2O[C@H](COP(=O)([O-])OP(=O)([O-])[O-])[C@@H](O)[C@H]2O)C(=O)N1.O=P([O-])([O-])O.[H+]
Status: approved, chemically balanced.
Gene Ontology function: GO:0003924 GTPase activity
Cross-references: Reactome R-HSA-8851494.6; EcoCyc RXN0-5462; MetaCyc RXN0-5462; KEGG R00335
Comment: RHEA:19669 part of RHEA:64904 RHEA:19669 part of RHEA:83279
Specific form of: a ribonucleoside 5'-triphosphate + H2O = a ribonucleoside 5'-diphosphate + phosphate + H(+) (RHEA:23680)

- Phocine distemper virus (PDV): L, RNA-directed RNA polymerase L (P35946; by similarity)
- Photobacterium profundum (strain SS9): tuf2, Elongation factor Tu 2 (Q6LLV5; physiological direction left-to-right; by sequence model); lepA, Elongation factor 4 (Q6LMS0; by sequence model); tuf1, Elongation factor Tu 1 (Q6LVC0; physiological direction left-to-right; by sequence model)
- Photorhabdus laumondii subsp. laumondii (strain DSM 15139 / CIP 105565 / TT01) (Photorhabdus luminescens subsp. laumondii): tuf2, Elongation factor Tu 2 (Q7MYE8; physiological direction left-to-right; by sequence model); lepA, Elongation factor 4 (Q7N1X3; by sequence model); tuf1, Elongation factor Tu 1 (Q7N9B1; physiological direction left-to-right; by sequence model)
- Physcomitrium patens (Spreading-leaved earth moss) (Physcomitrella patens): PHYPADRAFT_158777, Translation factor GUF1 homolog, chloroplastic (A9RFQ5; by sequence model); PHYPADRAFT_180825, Translation factor GUF1 homolog, mitochondrial (A9S3D3; by sequence model)
- Phytophthora infestans (strain T30-4) (Potato late blight agent): PITG_12454, Translation factor GUF1 homolog, mitochondrial (D0NKK0; by sequence model)
- Phytoplasma australiense: lepA, Elongation factor 4 (B1V9C5; by sequence model)
- Phytoplasma mali (strain AT): tuf, Elongation factor Tu (B3QZH5; physiological direction left-to-right; by sequence model); lepA, Elongation factor 4 (B3QZT9; by sequence model)
- Picea abies (Norway spruce) (Picea excelsa): TUBA, Tubulin alpha chain (P33628; physiological direction left-to-right; by similarity)
- Picosynechococcus sp. (strain ATCC 27264 / PCC 7002 / PR-6) (Agmenellum quadruplicatum): tuf, Elongation factor Tu (B1XI63; physiological direction left-to-right; by sequence model); lepA, Elongation factor 4 (B1XK44; by sequence model)
- Picrophilus torridus (strain ATCC 700027 / DSM 9790 / JCM 10055 / NBRC 100828 / KAW 2/3): tuf, Elongation factor 1-alpha (Q6L202; physiological direction left-to-right; by sequence model)
- Pisum sativum (Garden pea) (Lathyrus oleraceus): TUBA1, Tubulin alpha-1 chain (P46259; physiological direction left-to-right; by similarity); RHO1, Rac-like GTP-binding protein RHO1 (Q35638; physiological direction left-to-right; by similarity)
- Planobispora rosea: tuf, Elongation factor Tu (P72231; physiological direction left-to-right; by sequence model)
- Plasmodium falciparum: ARF1, ADP-ribosylation factor 1 (Q94650; by similarity)
- Plasmodium falciparum (isolate K1 / Thailand): Tubulin alpha chain (P14642; physiological direction left-to-right; by similarity)
- Plasmodium falciparum (isolate NF54): ARF1, ADP-ribosylation factor 1 (Q25761; by similarity)
- Plasmodium knowlesi (strain H): PKH_070910, Translation factor GUF1 homolog, mitochondrial (B3L3C9; by sequence model)
- Plasmodium vivax (strain Salvador I): PVX_099025, Translation factor GUF1 homolog, mitochondrial (A5K6I6; by sequence model)
- Plasmodium yoelii yoelii: PY01155, Tubulin alpha chain (P12543; physiological direction left-to-right; by similarity); PY03426, Translation factor GUF1 homolog, mitochondrial (Q7RJ38; by sequence model)
- Pleurastrum terricola (Filamentous green alga) (Leptosira terrestris): tufA, Elongation factor Tu, chloroplastic (A6YG72; physiological direction left-to-right; by sequence model)
- Pneumocystis carinii: TUB1, Tubulin alpha chain (P53372; physiological direction left-to-right; by similarity); TUB-A, Tubulin alpha chain (Q07972; physiological direction left-to-right; by similarity)
- Polaromonas naphthalenivorans (strain CJ2): tuf1, Elongation factor Tu (A1VIP8; physiological direction left-to-right; by sequence model); lepA, Elongation factor 4 (A1VRT5; by sequence model)
- Polaromonas sp. (strain JS666 / ATCC BAA-500): tuf1, Elongation factor Tu (Q123F6; physiological direction left-to-right; by sequence model); lepA, Elongation factor 4 (Q126K0; by sequence model)
- Polynucleobacter asymbioticus (strain DSM 18221 / CIP 109841 / QLW-P1DMWA-1) (Polynucleobacter necessarius subsp. asymbioticus): tuf1, Elongation factor Tu (A4SUU7; physiological direction left-to-right; by sequence model); lepA, Elongation factor 4 (A4SVW0; by sequence model)
- Polynucleobacter necessarius subsp. necessarius (strain STIR1): lepA, Elongation factor 4 (B1XTL2; by sequence model)
- Pongo abelii (Sumatran orangutan) (Pongo pygmaeus abelii): RAB8A, Ras-related protein Rab-8A (Q5R4A3; physiological direction left-to-right; by similarity); GSPT2, Eukaryotic peptide chain release factor GTP-binding subunit ERF3B (Q5R4B3; physiological direction left-to-right; by similarity); RALB, Ras-related protein Ral-B (Q5R4B8; curator inference); ATL1, Atlastin-1 (Q5R4P1; physiological direction left-to-right; by similarity); SRP54, Signal recognition particle subunit SRP54 (Q5R4R6; physiological direction left-to-right; by similarity); EEF1A1, Elongation factor 1-alpha 1 (Q5R4R8; physiological direction left-to-right; by similarity); RAB9B, Ras-related protein Rab-9B (Q5R4W9; physiological direction left-to-right; by similarity); SAR1A, Small COPII coat GTPase SAR1A (Q5R548; physiological direction left-to-right; by similarity); RAN, GTP-binding nuclear protein Ran (Q5R556; physiological direction left-to-right; by similarity); RABL2A, Rab-like protein 2A (Q5R573; physiological direction left-to-right; by similarity); RAB18, Ras-related protein Rab-18 (Q5R5H5; physiological direction left-to-right; by similarity); RAB10, Ras-related protein Rab-10 (Q5R5U1; physiological direction left-to-right; by similarity); GFM2, Ribosome-releasing factor 2, mitochondrial (Q5R600; physiological direction left-to-right; by sequence model); RAB33B, Ras-related protein Rab-33B (Q5R615; physiological direction left-to-right; by similarity); RAB2A, Ras-related protein Rab-2A (Q5R6B6; physiological direction left-to-right; by similarity); ARL8B, ADP-ribosylation factor-like protein 8B (Q5R6E7; physiological direction left-to-right; by similarity); DIRAS2, GTP-binding protein Di-Ras2 (Q5R6S2; by similarity); HBS1L, HBS1-like protein (Q5R6Y0; physiological direction left-to-right; by similarity); EIF2S3, Eukaryotic translation initiation factor 2 subunit 3 (Q5R797; by similarity); RAB29, Ras-related protein Rab-29 (Q5R7A4; physiological direction left-to-right; by similarity); RAB5C, Ras-related protein Rab-5C (Q5R7L7; physiological direction left-to-right; by similarity); GTPBP1, GTP-binding protein 1 (Q5R8Q7; physiological direction left-to-right; by similarity); EEF2, Elongation factor 2 (Q5R8Z3; physiological direction left-to-right; by similarity); RAB14, Ras-related protein Rab-14 (Q5R8Z8; physiological direction left-to-right; by similarity); RAP2A, Ras-related protein Rap-2a (Q5R988; by similarity); RND3, Rho-related GTP-binding protein RhoE (Q5R9F4; physiological direction left-to-right; by similarity); RAB11A, Ras-related protein Rab-11A (Q5R9M7; physiological direction left-to-right; by similarity); GBP6, Guanylate-binding protein 6 (Q5R9T9; by similarity); GFM1, Elongation factor G, mitochondrial (Q5R9V1; physiological direction left-to-right; by similarity); RAB7A, Ras-related protein Rab-7a (Q5R9Y4; physiological direction left-to-right; by similarity); OPA1, Dynamin-like GTPase OPA1, mitochondrial (Q5RAM3; by similarity); RAB6A, Ras-related protein Rab-6A (Q5RAV6; physiological direction left-to-right; by similarity); GBP1, Guanylate-binding protein 1 (Q5RBE1; physiological direction left-to-right; by similarity); RAB5B, Ras-related protein Rab-5B (Q5RBG1; physiological direction left-to-right; by similarity); RHOC, Rho-related GTP-binding protein RhoC (Q5RCK9; physiological direction left-to-right; by similarity); ARL3, ADP-ribosylation factor-like protein 3 (Q5RCQ6; physiological direction left-to-right; by similarity); NRAS, GTPase NRas (Q5RD87; by similarity); EIF5B, Eukaryotic translation initiation factor 5B (Q5RDE1; physiological direction left-to-right; by similarity); RAP1B, Ras-related protein Rap-1b (Q5RDM6; by similarity); MTG2, Mitochondrial ribosome-associated GTPase 2 (Q5RDW1; physiological direction left-to-right; by similarity); RAB1B, Ras-related protein Rab-1B (Q5RE13; physiological direction left-to-right; by similarity); RAB8B, Ras-related protein Rab-8B (Q5REC9; physiological direction left-to-right; by similarity); ENTPD7, Ectonucleoside triphosphate diphosphohydrolase 7 (Q5REF6; by similarity); RHOA, Transforming protein RhoA (Q5REY6; physiological direction left-to-right; by similarity); RAB28, Ras-related protein Rab-28 (Q5RFI2; physiological direction left-to-right; by similarity)
- Populus euphratica (Euphrates poplar): Tubulin alpha chain (P84549; physiological direction left-to-right; by similarity)
- Populus trichocarpa (Western balsam poplar) (Populus balsamifera subsp. trichocarpa): POPTRDRAFT_815670, Translation factor GUF1 homolog, chloroplastic (B9GHA6; by sequence model)
- Porphyra purpurea (Red seaweed) (Ulva purpurea): tufA, Elongation factor Tu, chloroplastic (P51287; physiological direction left-to-right; by sequence model)
- Porphyromonas gingivalis (strain ATCC 33277 / DSM 20709 / CIP 103683 / JCM 12257 / NCTC 11834 / 2561): lepA, Elongation factor 4 (B2RKK1; by sequence model); tuf, Elongation factor Tu (B2RL52; physiological direction left-to-right; by sequence model)
- Porphyromonas gingivalis (strain ATCC BAA-308 / W83): lepA, Elongation factor 4 (Q7MV56; by sequence model)
- Prochlorococcus marinus (strain AS9601): lepA, Elongation factor 4 (A2BPP8; by sequence model); tuf, Elongation factor Tu (A2BT83; physiological direction left-to-right; by sequence model)
- Prochlorococcus marinus (strain MIT 9211): tuf, Elongation factor Tu (A9BCK0; physiological direction left-to-right; by sequence model); lepA, Elongation factor 4 (A9BE39; by sequence model)
- Prochlorococcus marinus (strain MIT 9215): lepA, Elongation factor 4 (A8G3D2; by sequence model); tuf, Elongation factor Tu (A8G708; physiological direction left-to-right; by sequence model)
- Prochlorococcus marinus (strain MIT 9301): lepA, Elongation factor 4 (A3PBD8; by sequence model); tuf, Elongation factor Tu (A3PEZ7; physiological direction left-to-right; by sequence model)
- Prochlorococcus marinus (strain MIT 9303): lepA, Elongation factor 4 (A2CBG9; by sequence model); tuf, Elongation factor Tu (A2CC87; physiological direction left-to-right; by sequence model)
- Prochlorococcus marinus (strain MIT 9312): tuf, Elongation factor Tu (Q318N5; physiological direction left-to-right; by sequence model); lepA, Elongation factor 4 (Q31CB8; by sequence model)
- Prochlorococcus marinus (strain MIT 9313): tuf, Elongation factor Tu (Q7V500; physiological direction left-to-right; by sequence model); lepA, Elongation factor 4 (Q7V8S4; by sequence model)
- Prochlorococcus marinus (strain MIT 9515): lepA, Elongation factor 4 (A2BV79; by sequence model); tuf, Elongation factor Tu (A2BYN4; physiological direction left-to-right; by sequence model)
- Prochlorococcus marinus (strain NATL1A): lepA, Elongation factor 4 (A2C0M8; by sequence model); tuf, Elongation factor Tu (A2C4U5; physiological direction left-to-right; by sequence model)
- Prochlorococcus marinus (strain NATL2A): lepA, Elongation factor 4 (Q46GZ6; by sequence model); tuf, Elongation factor Tu (Q46IW4; physiological direction left-to-right; by sequence model)
- Prochlorococcus marinus (strain SARG / CCMP1375 / SS120): tuf, Elongation factor Tu (Q7VA05; physiological direction left-to-right; by sequence model); lepA, Elongation factor 4 (Q7VDF7; by sequence model)
- Prochlorococcus marinus subsp. pastoris (strain CCMP1986 / NIES-2087 / MED4): tuf, Elongation factor Tu (Q7UZY7; physiological direction left-to-right; by sequence model); lepA, Elongation factor 4 (Q7V2Q1; by sequence model)
- Prochlorothrix hollandica: tufA, Elongation factor Tu (P50067; physiological direction left-to-right; by sequence model)
- Prosthecochloris aestuarii (strain DSM 271 / SK 413): tuf, Elongation factor Tu (B4S5M9; physiological direction left-to-right; by sequence model); lepA, Elongation factor 4 (B4S9B7; by sequence model)
- Proteus mirabilis (strain HI4320): lepA, Elongation factor 4 (B4F049; by sequence model)
- Protochlamydia amoebophila (strain UWE25): tuf, Elongation factor Tu (Q6MDN0; physiological direction left-to-right; by sequence model); lepA, Elongation factor 4 (Q6MEF3; by sequence model)
- Prototheca wickerhamii: tufA, Elongation factor Tu, plastid (Q9TJQ8; physiological direction left-to-right; by sequence model)
- Prunus dulcis (Almond) (Amygdalus dulcis): TUBA, Tubulin alpha chain (P33629; physiological direction left-to-right; by similarity)
- Pseudarthrobacter chlorophenolicus (strain ATCC 700700 / DSM 12829 / CIP 107037 / JCM 12360 / KCTC 9906 / NCIMB 13794 / A6) (Arthrobacter chlorophenolicus): lepA, Elongation factor 4 (B8H8S3; by sequence model); tuf, Elongation factor Tu (B8HD11; physiological direction left-to-right; by sequence model)
- Pseudoalteromonas atlantica (strain T6c / ATCC BAA-1087): tuf1, Elongation factor Tu (Q15NP2; physiological direction left-to-right; by sequence model); lepA, Elongation factor 4 (Q15R31; by sequence model)
- Pseudoalteromonas translucida (strain TAC 125): lepA, Elongation factor 4 (Q3IDL4; by sequence model); tuf2, Elongation factor Tu 2 (Q3IJV1; physiological direction left-to-right; by sequence model); tuf1, Elongation factor Tu 1 (Q3ILP4; physiological direction left-to-right; by sequence model)
- Pseudomonas aeruginosa (strain ATCC 15692 / DSM 22644 / CIP 104116 / JCM 14847 / LMG 12228 / 1C / PRS 101 / PAO1): tufA, Elongation factor Tu (P09591; physiological direction left-to-right; by sequence model); cobW, Zinc chaperone CobW (Q9HZQ2; physiological direction left-to-right; by similarity); lepA, Elongation factor 4 (Q9I5G8; by sequence model)
- Pseudomonas aeruginosa (strain LESB58): lepA, Elongation factor 4 (B7UYX5; by sequence model)
- Pseudomonas aeruginosa (strain UCBPP-PA14): lepA, Elongation factor 4 (Q02HR9; by sequence model); tuf1, Elongation factor Tu (Q02T82; physiological direction left-to-right; by sequence model)
- Pseudomonas chlororaphis (Pseudomonas aureofaciens): Zinc chaperone P47K (P31521; physiological direction left-to-right; by similarity)
- Pseudomonas entomophila (strain DSM 28517 / CCUG 61470 / CECT 7985 / L48): lepA, Elongation factor 4 (Q1I5V6; by sequence model); tuf1, Elongation factor Tu (Q1IFW8; physiological direction left-to-right; by sequence model)
- Pseudomonas fluorescens: lepA, Elongation factor 4 (P26843)
- Pseudomonas fluorescens (strain ATCC BAA-477 / NRRL B-23932 / Pf-5): tuf1, Elongation factor Tu (Q4K519; physiological direction left-to-right; by sequence model); lepA, Elongation factor 4 (Q4KHT3; by sequence model)
- Pseudomonas fluorescens (strain Pf0-1): tuf1, Elongation factor Tu (Q3K5X4; physiological direction left-to-right; by sequence model); lepA, Elongation factor 4 (Q3KHM1; by sequence model)
- Pseudomonas fluorescens (strain SBW25): tuf, Elongation factor Tu (C3K2X8; physiological direction left-to-right; by sequence model); lepA, Elongation factor 4 (C3K6G8; by sequence model)
- Pseudomonas paraeruginosa (strain DSM 24068 / PA7) (Pseudomonas aeruginosa (strain PA7)): tuf1, Elongation factor Tu (A6UZH4; physiological direction left-to-right; by sequence model); lepA, Elongation factor 4 (A6VAK9; by sequence model)
- Pseudomonas phage PhiPA3 (Pseudomonas aeruginosa phage PhiPA3): 028, Phage tubulin-like protein (F8SJR0; by similarity)
- Pseudomonas phage phiKZ: PHIKZ039, Phage tubulin-like protein (Q8SDC3; by similarity)
- Pseudomonas putida (strain ATCC 47054 / DSM 6125 / CFBP 8728 / NCIMB 11950 / KT2440): lepA, Elongation factor 4 (Q88MY7; by sequence model); tufB, Elongation factor Tu-B (Q88QN7; physiological direction left-to-right; by sequence model); tufA, Elongation factor Tu-A (Q88QP8; physiological direction left-to-right; by sequence model)
- Pseudomonas putida (strain ATCC 700007 / DSM 6899 / JCM 31910 / BCRC 17059 / LMG 24140 / F1): tuf, Elongation factor Tu (A5VXN3; physiological direction left-to-right; by sequence model); lepA, Elongation factor 4 (A5W8F4; by sequence model)
- Pseudomonas putida (strain GB-1): tuf1, Elongation factor Tu (B0KK53; physiological direction left-to-right; by sequence model); lepA, Elongation factor 4 (B0KV29; by sequence model)
- Pseudomonas putida (strain W619): lepA, Elongation factor 4 (B1J4D8; by sequence model); tuf1, Elongation factor Tu (B1JDW6; physiological direction left-to-right; by sequence model)
- Pseudomonas savastanoi pv. phaseolicola (strain 1448A / Race 6) (Pseudomonas syringae pv. phaseolicola (strain 1448A / Race 6)): tuf, Elongation factor Tu (Q48D34; physiological direction left-to-right; by sequence model); lepA, Elongation factor 4 (Q48EV0; by sequence model)
- Pseudomonas syringae pv. syringae (strain B728a): tuf, Elongation factor Tu (Q4ZMP2; physiological direction left-to-right; by sequence model); lepA, Elongation factor 4 (Q4ZPD8; by sequence model)
- Pseudomonas syringae pv. tomato (strain ATCC BAA-871 / DC3000): lepA, Elongation factor 4 (Q87XF8; by sequence model); tuf, Elongation factor Tu (Q889X3; physiological direction left-to-right; by sequence model)
- Pseudothermotoga lettingae (strain ATCC BAA-301 / DSM 14385 / NBRC 107922 / TMO) (Thermotoga lettingae): tuf, Elongation factor Tu (A8F4Q9; physiological direction left-to-right; by sequence model)
- Psychrobacter arcticus (strain DSM 17307 / VKM B-2377 / 273-4): tuf1, Elongation factor Tu (Q4FQG6; physiological direction left-to-right; by sequence model); lepA, Elongation factor 4 (Q4FUV9; by sequence model)
- Psychrobacter cryohalolentis (strain ATCC BAA-1226 / DSM 17306 / VKM B-2378 / K5): tuf1, Elongation factor Tu (Q1Q8P2; physiological direction left-to-right; by sequence model); lepA, Elongation factor 4 (Q1QDV6; by sequence model)
- Psychrobacter sp. (strain PRwf-1): lepA, Elongation factor 4 (A5WCD6; by sequence model); tuf1, Elongation factor Tu 1 (A5WGK9; physiological direction left-to-right; by sequence model); tuf2, Elongation factor Tu 2 (A5WH42; physiological direction left-to-right; by sequence model)
- Psychromonas ingrahamii (strain DSM 17664 / CCUG 51855 / 37): lepA, Elongation factor 4 (A1SSM6; by sequence model); tuf, Elongation factor Tu (A1T056; physiological direction left-to-right; by sequence model)
- Pyricularia oryzae (strain 70-15 / ATCC MYA-4617 / FGSC 8958) (Rice blast fungus) (Magnaporthe oryzae): GUF1, Translation factor GUF1, mitochondrial (A4QV78; by sequence model); SAR1, Small COPII coat GTPase SAR1 (P0CT16)
- Pyricularia oryzae (strain Y34) (Rice blast fungus) (Magnaporthe oryzae): SAR1, Small COPII coat GTPase SAR1 (P0CT17)
- Pyrobaculum aerophilum (strain ATCC 51768 / DSM 7523 / JCM 9630 / CIP 104966 / NBRC 100827 / IM2): tuf, Elongation factor 1-alpha (O93729; physiological direction left-to-right; by sequence model); srp54, Signal recognition particle 54 kDa protein (Q8ZT95; by sequence model)
- Pyrobaculum arsenaticum (strain DSM 13514 / JCM 11321 / PZ6): tuf, Elongation factor 1-alpha (A4WKK8; physiological direction left-to-right; by sequence model); srp54, Signal recognition particle 54 kDa protein (A4WLQ3; by sequence model)
- Pyrobaculum calidifontis (strain DSM 21063 / JCM 11548 / VA1): tuf, Elongation factor 1-alpha (A3MV69; physiological direction left-to-right; by sequence model); srp54, Signal recognition particle 54 kDa protein (A3MWX6; by sequence model)
- Pyrobaculum islandicum (strain DSM 4184 / JCM 9189 / GEO3): tuf, Elongation factor 1-alpha (A1RRJ3; physiological direction left-to-right; by sequence model); srp54, Signal recognition particle 54 kDa protein (A1RS43; by sequence model)
- Pyrobaculum neutrophilum (strain DSM 2338 / JCM 9278 / NBRC 100436 / V24Sta) (Thermoproteus neutrophilus): srp54, Signal recognition particle 54 kDa protein (B1Y9L4; by sequence model)
- Pyrococcus furiosus (strain ATCC 43587 / DSM 3638 / JCM 8422 / Vc1): srp54, Signal recognition particle 54 kDa protein (Q8U070; by sequence model); eif2g, Translation initiation factor 2 subunit gamma (Q8U082; by sequence model); tuf, Elongation factor 1-alpha (Q8U152; physiological direction left-to-right; by sequence model)
- Pyrococcus horikoshii (strain ATCC 700860 / DSM 12428 / JCM 9974 / NBRC 100139 / OT-3): tuf, Elongation factor 1-alpha (O59153; physiological direction left-to-right; by sequence model); srp54, Signal recognition particle 54 kDa protein (O59307; by sequence model); eif2g, Translation initiation factor 2 subunit gamma (O59410; by sequence model)
- Pyrococcus woesei: tuf, Elongation factor 1-alpha (P26751; physiological direction left-to-right; by sequence model)
- Pyropia yezoensis (Susabi-nori) (Porphyra yezoensis): tufA, Elongation factor Tu, chloroplastic (Q1XDK1; physiological direction left-to-right; by sequence model)
- Rabies virus (strain China/DRV) (RABV): L, Large structural protein (Q0GBX5; by similarity)
- Rabies virus (strain China/MRV) (RABV): L, Large structural protein (Q0GBY0; by similarity)
- Rabies virus (strain ERA) (RABV): L, Large structural protein (A3F5L9; by similarity)
- Rabies virus (strain HEP-Flury) (RABV): L, Large structural protein (Q8B6J5; by similarity)
- Rabies virus (strain India) (RABV): L, Large structural protein (A3RM23; by similarity)
- Rabies virus (strain Nishigahara RCEH) (RABV): L, Large structural protein (Q9IPJ5; by similarity)
- Rabies virus (strain PM1503/AVO1) (RABV): L, Large structural protein (Q4F8Z9; by similarity)
- Rabies virus (strain Pasteur vaccins / PV) (RABV): L, Large structural protein (P11213; by similarity)
- Rabies virus (strain SAD B19) (RABV): L, Large structural protein (P16289; by similarity)
- Rabies virus (strain silver-haired bat-associated) (RABV) (SHBRV): L, Large structural protein (Q66T60; by similarity)
- Ralstonia nicotianae (strain ATCC BAA-1114 / GMI1000) (Ralstonia solanacearum): tufA, Elongation factor Tu (Q8XGZ0; physiological direction left-to-right; by sequence model); lepA, Elongation factor 4 (Q8Y0I4; by sequence model)
- Ralstonia pickettii (strain 12J): lepA, Elongation factor 4 (B2U978; by sequence model)
- Rasheed rat sarcoma virus: RAS, Transforming protein p29 (P01114; by similarity)
- Reclinomonas americana: TUFA, Elongation factor Tu, mitochondrial (O21245; physiological direction left-to-right; by similarity)
- Renibacterium salmoninarum (strain ATCC 33209 / DSM 20767 / JCM 11484 / NBRC 15589 / NCIMB 2235): tuf, Elongation factor Tu (A9WSW5; physiological direction left-to-right; by sequence model)
- Reston ebolavirus (strain Philippines-96) (REBOV) (Reston Ebola virus): L, RNA-directed RNA polymerase L (Q91DD4; by similarity)
- Reston ebolavirus (strain Reston-89) (REBOV) (Reston Ebola virus): L, RNA-directed RNA polymerase L (Q8JPX5; by similarity)
- Rhizobium etli (strain ATCC 51251 / DSM 11541 / JCM 21823 / NBRC 15573 / CFN 42): tuf2, Elongation factor Tu 2 (Q2K9L8; physiological direction left-to-right; by sequence model); tuf1, Elongation factor Tu 1 (Q2K9N2; physiological direction left-to-right; by sequence model); lepA, Elongation factor 4 (Q2KDL5; by sequence model)
- Rhizobium etli (strain CIAT 652): lepA, Elongation factor 4 (B3PYC6; by sequence model)
- Rhizobium johnstonii (strain DSM 114642 / LMG 32736 / 3841) (Rhizobium leguminosarum bv. viciae): tuf1, Elongation factor Tu (Q1MIE3; physiological direction left-to-right; by sequence model); lepA, Elongation factor 4 (Q1MMQ8; by sequence model)
- Rhizobium leguminosarum bv. trifolii (strain WSM2304): lepA, Elongation factor 4 (B5ZXQ5; by sequence model)
- Rhizobium meliloti (strain 1021) (Ensifer meliloti) (Sinorhizobium meliloti): tufA, Elongation factor Tu (Q925Y6; physiological direction left-to-right; by sequence model); lepA, Elongation factor 4 (Q92SU3; by sequence model)
- Rhizorhabdus wittichii (strain DSM 6014 / CCUG 31198 / JCM 15750 / NBRC 105917 / EY 4224 / RW1) (Sphingomonas wittichii): tuf, Elongation factor Tu (A5V604; physiological direction left-to-right; by sequence model); lepA, Elongation factor 4 (A5VB59; by sequence model)
- Rhodococcus erythropolis (strain PR4 / NBRC 100887): tuf, Elongation factor Tu (C0ZVT7; physiological direction left-to-right; by sequence model)
- Rhodococcus jostii (strain RHA1): tuf, Elongation factor Tu (Q0SFF4; physiological direction left-to-right; by sequence model); lepA, Elongation factor 4 (Q0SH84; by sequence model)
- Rhodococcus opacus (strain B4): lepA, Elongation factor 4 (C1AUN7; by sequence model); tuf, Elongation factor Tu (C1AYS3; physiological direction left-to-right; by sequence model)
- Rhodomonas salina (Pyrenomonas salina): tufA, Elongation factor Tu, chloroplastic (A6MW28; physiological direction left-to-right; by sequence model)
- Rhodopirellula baltica (strain DSM 10527 / NCIMB 13988 / SH1): lepA2, Elongation factor 4 2 (Q7UE01; by sequence model); tuf, Elongation factor Tu (Q7UMZ0; physiological direction left-to-right; by sequence model); lepA1, Elongation factor 4 1 (Q7UX15; by sequence model)
- Rhodopseudomonas palustris (strain ATCC BAA-98 / CGA009): lepA, Elongation factor 4 (P60793; by sequence model); tuf1, Elongation factor Tu (Q6N4Q4; physiological direction left-to-right; by sequence model)
- Rhodopseudomonas palustris (strain BisA53): tuf1, Elongation factor Tu (Q07KJ2; physiological direction left-to-right; by sequence model); lepA, Elongation factor 4 (Q07TF1; by sequence model)
- Rhodopseudomonas palustris (strain BisB18): tuf, Elongation factor Tu (Q211E6; physiological direction left-to-right; by sequence model); lepA, Elongation factor 4 (Q21BS0; by sequence model)
- Rhodopseudomonas palustris (strain BisB5): tuf2, Elongation factor Tu 2 (Q134R0; physiological direction left-to-right; by sequence model); tuf1, Elongation factor Tu 1 (Q134S7; physiological direction left-to-right; by sequence model); lepA, Elongation factor 4 (Q13E78; by sequence model)
- Rhodopseudomonas palustris (strain HaA2): tuf1, Elongation factor Tu (Q2IXR2; physiological direction left-to-right; by sequence model); lepA, Elongation factor 4 (Q2J2Y0; by sequence model)
- Rhodopseudomonas palustris (strain TIE-1): lepA, Elongation factor 4 (B3Q991; by sequence model)
- Rhodospirillum centenum (strain ATCC 51521 / SW): lepA, Elongation factor 4 (B6IUG3; by sequence model)
- Rhodospirillum rubrum (strain ATCC 11170 / ATH 1.1.1 / DSM 467 / LMG 4362 / NCIMB 8255 / S1): lepA, Elongation factor 4 (Q2RNY6; by sequence model); tuf2, Elongation factor Tu 2 (Q2RQU6; physiological direction left-to-right; by sequence model); tuf1, Elongation factor Tu 1 (Q2RQV8; physiological direction left-to-right; by sequence model)
- Rice yellow stunt virus (RYSV) (Rice transitory yellowing virus): L, RNA-directed RNA polymerase L (O10378; by similarity)
- Ricinus communis (Castor bean): RCOM_1767360, Translation factor GUF1 homolog, chloroplastic (B9RHQ5; by sequence model); RCOM_0855130, Translation factor GUF1 homolog, mitochondrial (B9RUN8; by sequence model)
- Rickettsia africae (strain ESF-5): lepA, Elongation factor 4 (C3PMX3; by sequence model); tuf, Elongation factor Tu (C3PPA9; physiological direction left-to-right; by sequence model)
- Rickettsia akari (strain Hartford): lepA, Elongation factor 4 (A8GMT1; by sequence model); tuf, Elongation factor Tu (A8GPF2; physiological direction left-to-right; by sequence model)
- Rickettsia bellii (strain OSU 85-389): tuf, Elongation factor Tu (A8GVB2; physiological direction left-to-right; by sequence model); lepA, Elongation factor 4 (A8GW16; by sequence model)
- Rickettsia bellii (strain RML369-C): ffh, Signal recognition particle protein (Q1RHD6; by sequence model); tuf, Elongation factor Tu (Q1RHL9; physiological direction left-to-right; by sequence model); ftsY, Signal recognition particle receptor FtsY (Q1RKK5; by sequence model)
- Rickettsia canadensis (strain McKiel): lepA, Elongation factor 4 (A8EY28; by sequence model); tuf, Elongation factor Tu (A8EZL8; physiological direction left-to-right; by sequence model)
- Rickettsia conorii (strain ATCC VR-613 / Malish 7): ftsY, Signal recognition particle receptor FtsY (Q92GB8; by sequence model); tuf, Elongation factor Tu (Q92GW4; physiological direction left-to-right; by sequence model); lepA, Elongation factor 4 (Q92IQ1; by sequence model); ffh, Signal recognition particle protein (Q92J55; by sequence model)
- Rickettsia felis (strain ATCC VR-1525 / URRWXCal2) (Rickettsia azadi): ftsY, Signal recognition particle receptor FtsY (Q4UK46; by sequence model); ffh, Signal recognition particle protein (Q4UKH4; by sequence model); lepA, Elongation factor 4 (Q4UKS2; by sequence model); tuf, Elongation factor Tu (Q8KT97; physiological direction left-to-right; by sequence model)
- Rickettsia helvetica: tuf, Elongation factor Tu (Q8KT99; physiological direction left-to-right; by sequence model)
- Rickettsia massiliae (strain Mtu5): tuf, Elongation factor Tu (A8F2E9; physiological direction left-to-right; by sequence model)
- Rickettsia montanensis: tuf, Elongation factor Tu (Q8KTA1; physiological direction left-to-right; by sequence model)
- Rickettsia parkeri: tuf, Elongation factor Tu (Q8KTA6; physiological direction left-to-right; by sequence model)
- Rickettsia peacockii (strain Rustic): lepA, Elongation factor 4 (C4K153; by sequence model); tuf, Elongation factor Tu (C4K2I2; physiological direction left-to-right; by sequence model)
- Rickettsia prowazekii (strain Madrid E): ftsY, Signal recognition particle receptor FtsY (O05948; by sequence model); tuf, Elongation factor Tu (P48865; physiological direction left-to-right; by sequence model); lepA, Elongation factor 4 (Q9ZDQ1; by sequence model); ffh, Signal recognition particle protein (Q9ZDZ0; by sequence model)
- Rickettsia rhipicephali: tuf, Elongation factor Tu (Q8KTA3; physiological direction left-to-right; by sequence model)
- Rickettsia rickettsii: tuf, Elongation factor Tu (P0A3A9; physiological direction left-to-right; by sequence model)
- Rickettsia rickettsii (strain Iowa): tuf, Elongation factor Tu (B0BUR2; physiological direction left-to-right; by sequence model); lepA, Elongation factor 4 (B0BWV5; by sequence model)
- Rickettsia rickettsii (strain Sheila Smith): lepA, Elongation factor 4 (A8GRF6; by sequence model); tuf, Elongation factor Tu (A8GT71; physiological direction left-to-right; by sequence model)
- Rickettsia sibirica: tuf, Elongation factor Tu (P0A3B0; physiological direction left-to-right; by sequence model)
- Rickettsia typhi (strain ATCC VR-144 / Wilmington): ftsY, Signal recognition particle receptor FtsY (Q68VX4; by sequence model); lepA, Elongation factor 4 (Q68X95; by sequence model); ffh, Signal recognition particle protein (Q68XJ4; by sequence model); tuf, Elongation factor Tu (Q8KT95; physiological direction left-to-right; by sequence model)
- Rinderpest virus (strain RBOK) (RDV): L, RNA-directed RNA polymerase L (P41357; by similarity)
- Rippkaea orientalis (strain PCC 8801 / RF-1) (Cyanothece sp. (strain PCC 8801)): tuf, Elongation factor Tu (B7JUP5; physiological direction left-to-right; by sequence model); lepA, Elongation factor 4 (B7K3Z7; by sequence model)
- Roseiflexus castenholzii (strain DSM 13941 / HLO8): tuf1, Elongation factor Tu 1 (A7NR65; physiological direction left-to-right; by sequence model); tuf2, Elongation factor Tu 2 (A7NS01; physiological direction left-to-right; by sequence model)
- Roseiflexus sp. (strain RS-1): tuf1, Elongation factor Tu 1 (A5USJ1; physiological direction left-to-right; by sequence model); tuf2, Elongation factor Tu 2 (A5UYI1; physiological direction left-to-right; by sequence model)
- Roseobacter denitrificans (strain ATCC 33942 / OCh 114) (Erythrobacter sp. (strain OCh 114)) (Roseobacter denitrificans): tuf1, Elongation factor Tu (Q160Y4; physiological direction left-to-right; by sequence model); lepA, Elongation factor 4 (Q16BA3; by sequence model)
- Rubrobacter xylanophilus (strain DSM 9941 / JCM 11954 / NBRC 16129 / PRD-1): tuf1, Elongation factor Tu (Q1AU14; physiological direction left-to-right; by sequence model); lepA, Elongation factor 4 (Q1AVV0; by sequence model)
- Ruegeria pomeroyi (strain ATCC 700808 / DSM 15171 / DSS-3) (Silicibacter pomeroyi): tuf1, Elongation factor Tu (Q5LMR5; physiological direction left-to-right; by sequence model); lepA, Elongation factor 4 (Q5LUS0; by sequence model)
- Ruegeria sp. (strain TM1040) (Silicibacter sp.): tuf1, Elongation factor Tu (Q1GDV0; physiological direction left-to-right; by sequence model); lepA, Elongation factor 4 (Q1GIV5; by sequence model)
- Ruminiclostridium cellulolyticum (strain ATCC 35319 / DSM 5812 / JCM 6584 / H10) (Clostridium cellulolyticum): lepA, Elongation factor 4 (B8I3E6; by sequence model); tuf, Elongation factor Tu (B8I5N8; physiological direction left-to-right; by sequence model)
- Ruthia magnifica subsp. Calyptogena magnifica: tuf1, Elongation factor Tu 1 (A1AVJ8; physiological direction left-to-right; by sequence model); lepA, Elongation factor 4 (A1AWP9; by sequence model); tuf2, Elongation factor Tu 2 (A1AX82; physiological direction left-to-right; by sequence model)
- Saccharolobus islandicus (strain L.S.2.15 / Lassen #1) (Sulfolobus islandicus): srp54, Signal recognition particle 54 kDa protein (C3MPN4; by sequence model)
- Saccharolobus islandicus (strain M.14.25 / Kamchatka #1) (Sulfolobus islandicus): srp54, Signal recognition particle 54 kDa protein (C3MYM8; by sequence model)
- Saccharolobus islandicus (strain M.16.27) (Sulfolobus islandicus): srp54, Signal recognition particle 54 kDa protein (C3N5B0; by sequence model)
- Saccharolobus islandicus (strain M.16.4 / Kamchatka #3) (Sulfolobus islandicus): srp54, Signal recognition particle 54 kDa protein (C4KGX6; by sequence model)
- Saccharolobus islandicus (strain Y.G.57.14 / Yellowstone #1) (Sulfolobus islandicus): srp54, Signal recognition particle 54 kDa protein (C3NDW4; by sequence model)
- Saccharolobus islandicus (strain Y.N.15.51 / Yellowstone #2) (Sulfolobus islandicus): srp54, Signal recognition particle 54 kDa protein (C3NHT9; by sequence model)
- Saccharomyces cerevisiae (strain Lalvin EC1118 / Prise de mousse) (Baker's yeast): GUF1, Translation factor GUF1, mitochondrial (C8ZDQ3; by sequence model)
- Saccharomyces cerevisiae (strain RM11-1a) (Baker's yeast): GUF1, Translation factor GUF1, mitochondrial (B3RHG9; by sequence model)
- Saccharomyces cerevisiae (strain YJM789) (Baker's yeast): GUF1, Translation factor GUF1, mitochondrial (A7A1H2; by sequence model)
- Saccharophagus degradans (strain 2-40 / ATCC 43961 / DSM 17024): lepA, Elongation factor 4 (Q21IH3; by sequence model); tuf1, Elongation factor Tu (Q21M86; physiological direction left-to-right; by sequence model)
- Saccharopolyspora erythraea (strain ATCC 11635 / DSM 40517 / JCM 4748 / NBRC 13426 / NCIMB 8594 / NRRL 2338): tuf, Elongation factor Tu (A4FPM7; physiological direction left-to-right; by sequence model)
- Saguinus oedipus (Cotton-top tamarin) (Oedipomidas oedipus): RALA, Ras-related protein Ral-A (P63320; physiological direction left-to-right; by similarity)
- Salinibacter ruber (strain DSM 13855 / M31): tuf1, Elongation factor Tu (Q2S1P8; physiological direction left-to-right; by sequence model)
- Salinispora arenicola (strain CNS-205): tuf, Elongation factor Tu (A8M531; physiological direction left-to-right; by sequence model)
- Salinispora tropica (strain ATCC BAA-916 / DSM 44818 / JCM 13857 / NBRC 105044 / CNB-440): tuf, Elongation factor Tu (A4XBP8; physiological direction left-to-right; by sequence model)
- Salix bakko (Japanese willow): ARF1, ADP-ribosylation factor 1 (O48649; by similarity)
- Salmo salar (Atlantic salmon): ran, GTP-binding nuclear protein Ran (Q9YGC0; physiological direction left-to-right; by similarity)
- Salmonella agona (strain SL483): lepA, Elongation factor 4 (B5F1G3; by sequence model)
